Automatic matches of the figure's words to Homo sapiens gene names (unchecked): POR, MMP9, AN

Caption: Mechanism of corneal scarring. This figure represents the keratocytes of the stromal layer, the epithelial layer, the disrupted Bowman’s membrane, and the stromal layer of the human cornea. The mechanism of corneal scarring is depicted in a single keratocyte cell for simplicity; (a) activation of transforming growth factor-β (TGF-β) from its latent state; (b) SMAD-dependent TGF-β signaling pathway; (c) infiltration of neutrophils and macrophages into the stromal layer and their secretion of active TGF-β; (d) CTGF (connective tissue growth factor) signaling pathway; (e) substance-P-mediated activation of the Rho/ROCK signaling cascade, leading to actin polymerization and MMP gene expression; (f) increase in intracellular Ca level by Substance-P-mediated PCL-β activation; (g) Kca3.1 ion-channel-mediated hyperpolarization of the keratocyte plasma membrane and subsequent influx of Ca ions; (h) Nrf2 (nuclear factor erythroid 2–related factor 2)-mediated antioxidant gene production; however, BRD4 (bromodomain-containing protein 4) increases keap1 expression, leading to the formation of the kelch-like ECH-associated protein 1 (keap1)/Nrf2 complex and their subsequent degradation; (i) deubiquitylation of integrins by the USP10/G3BP complex.
Paper: Recent Advancements in Molecular Therapeutics for Corneal Scar Treatment. Anwesha Ghosh, et al. Cells. 2022 Oct;11(20):3310. PMC9600986, F2
Pathway figure: Recent Advancements in Molecular Therapeutics for Corneal Scar Treatment
